L-prolyl-[peptidyl-carrier protein] (cpd42639) in ModelSEED biochemistry

Formed in:
- ATP + L-Proline + holo-[peptidyl-carrier protein] <=> PPi + AMP + L-prolyl-[peptidyl-carrier protein] (rxn48700)
- 3'-L-prolyl-AMP + holo-[peptidyl-carrier protein] <=> AMP + L-prolyl-[peptidyl-carrier protein] (rxn54066)
Consumed in:
- H+ + 2 oxidized [electron-transfer flavoprotein] + L-prolyl-[peptidyl-carrier protein] <=> 2 Reduced electron-transferring flavoprotein + (1H-pyrrole-2-carbonyl)-[peptidyl-carrier protein] (rxn53834)
- aculene D + L-prolyl-[peptidyl-carrier protein] <=> aculene B + holo-[peptidyl-carrier protein] (rxn55789)
- aculene C + L-prolyl-[peptidyl-carrier protein] <=> aculene A + holo-[peptidyl-carrier protein] (rxn55790)